RHEA:55660: beta-carotene 4-ketolase

Enzyme classification: EC 1.14.99.63, beta-carotene 4-ketolase
Equation: all-trans-beta-carotene + 2 AH2 + 2 O2 = echinenone + 2 A + 3 H2O
Left side:
- all-trans-beta-carotene [β-carotene]: CHEBI:17579; formula C40H56, charge 0; SMILES CC1=C(/C=C/C(C)=C/C=C/C(C)=C/C=C/C=C(C)/C=C/C=C(C)/C=C/C2=C(C)CCCC2(C)C)C(C)(C)CCC1
- 2 x AH2 [hydrogen donor]: CHEBI:17499; formula H2R, charge 0; SMILES [H]*[H]
- 2 x O2 [dioxygen]: CHEBI:15379; formula O2, charge 0; SMILES O=O
Right side:
- echinenone: CHEBI:4746; formula C40H54O, charge 0; SMILES CC1=C(/C=C/C(C)=C/C=C/C(C)=C/C=C/C=C(C)/C=C/C=C(C)/C=C/C2=C(C)C(=O)CCC2(C)C)C(C)(C)CCC1
- 2 x A [hydrogen acceptor]: CHEBI:13193; formula R, charge 0; SMILES *
- 3 x H2O [water]: CHEBI:15377; formula H2O, charge 0; SMILES O
Reaction SMILES (left to right): CC1=C(/C=C/C(C)=C/C=C/C(C)=C/C=C/C=C(C)/C=C/C=C(C)/C=C/C2=C(C)CCCC2(C)C)C(C)(C)CCC1.[H]*[H].[H]*[H].O=O.O=O>>CC1=C(/C=C/C(C)=C/C=C/C(C)=C/C=C/C=C(C)/C=C/C=C(C)/C=C/C2=C(C)C(=O)CCC2(C)C)C(C)(C)CCC1.*.*.[H]O[H].[H]O[H].[H]O[H]
Status: approved, chemically balanced.
Cross-references: MetaCyc RXN-8184; KEGG R05345
Comment: Multi-step reaction: RHEA:56724 and RHEA:56728 and RHEA:56732.

Enzymes curated in Swiss-Prot (6 proteins, 5 organisms):
- Chlamydomonas reinhardtii (Chlamydomonas smithii): BKT, Zeaxanthin 4-ketolase (Q4VKB4; physiological direction left-to-right; experimental; PMID:21398427, PMID:22526507)
- Haematococcus lacustris (Green alga) (Haematococcus pluvialis): Beta-carotene ketolase (Q39982); BKT3, Beta-carotene 4-ketolase 3 (Q6J3N5; physiological direction left-to-right; experimental; PMID:16242201, PMID:21398427, PMID:22526507)
- Protosiphon botryoides (Green alga): BKT, Beta-carotene 4-ketolase (G3F5K2; physiological direction left-to-right; experimental; PMID:22526507)
- Paracoccus sp. (strain N81106 / MBIC 01143) (Agrobacterium aurantiacum): crtW, Beta-carotene ketolase (P54972)
- Paracoccus sp. (strain PC1) (Alcaligenes sp. (strain PC1)): Beta-carotene ketolase (Q44261)

Literature: PMID:16416328, PMID:16625353, PMID:7750556, PMID:15269553, PMID:25612872, PMID:8764486
